Organism: Homo sapiens

Regulation collected from pathway and interaction resources:
FOS (Protein c-Fos) induces transcription of [this gene product] [DoRothEA-A, HTRI, HTRIdb, PAZAR, DoRothEA confidence A; PMID 18586005]
FOSB+JUN complex induces transcription of [this gene product] [DoRothEA-A, ExTRI, HTRI, NTNU.Curated; PMID 18586005]
FOSB+JUNB complex induces transcription of [this gene product] [DoRothEA-A, ExTRI, HTRI, NTNU.Curated; PMID 18586005]
FOSB+JUND complex induces transcription of [this gene product] [DoRothEA-A, ExTRI, HTRI, NTNU.Curated; PMID 18586005]
FOSL1+JUN complex induces transcription of [this gene product] [DoRothEA-A, ExTRI, HTRI, NTNU.Curated; PMID 18586005]
FOSL1+JUNB complex induces transcription of [this gene product] [DoRothEA-A, ExTRI, HTRI, NTNU.Curated; PMID 18586005]
FOSL1+JUND complex induces transcription of [this gene product] [DoRothEA-A, ExTRI, HTRI, NTNU.Curated; PMID 18586005]
FOSL2+JUN complex induces transcription of [this gene product] [DoRothEA-A, ExTRI, HTRI, NTNU.Curated; PMID 18586005]
FOSL2+JUNB complex induces transcription of [this gene product] [DoRothEA-A, ExTRI, HTRI, NTNU.Curated; PMID 18586005]
FOSL2+JUND complex induces transcription of [this gene product] [DoRothEA-A, ExTRI, HTRI, NTNU.Curated; PMID 18586005]
FOS+JUN complex induces transcription of [this gene product] [DoRothEA-A, ExTRI, HTRI, NTNU.Curated; PMID 18586005]
FOS+JUNB complex induces transcription of [this gene product] [DoRothEA-A, ExTRI, HTRI, NTNU.Curated; PMID 18586005]
FOS+JUND complex induces transcription of [this gene product] [DoRothEA-A, ExTRI, HTRI, NTNU.Curated; PMID 18586005]
JUN complex induces transcription of [this gene product] [DoRothEA-A, ExTRI, HTRI, NTNU.Curated; PMID 18586005]
JUN (Transcription factor Jun) induces transcription of [this gene product] [NTNU.Curated; PMID 18586005]
JUNB complex induces transcription of [this gene product] [DoRothEA-A, ExTRI, HTRI, NTNU.Curated; PMID 18586005]
JUNB+JUND complex induces transcription of [this gene product] [DoRothEA-A, ExTRI, HTRI, NTNU.Curated; PMID 18586005]
JUND complex induces transcription of [this gene product] [DoRothEA-A, ExTRI, HTRI, NTNU.Curated; PMID 18586005]
JUN+JUNB complex induces transcription of [this gene product] [DoRothEA-A, ExTRI, HTRI, NTNU.Curated; PMID 18586005]
JUN+JUND complex induces transcription of [this gene product] [DoRothEA-A, ExTRI, HTRI, NTNU.Curated; PMID 18586005]
SP1 (Transcription factor Sp1) induces transcription of [this gene product] [ExTRI, TRRUST, DoRothEA confidence D; PMID 18949373]
hsa-miR-29b targets the mRNA of [this gene product] [miRTarBase; PMID 23354167]
Binding partners, no direction known: COL2A1 [HPRD, SPIKE; PMID 11292829, 16189514]; TRIP13 [HPRD, IntAct, SPIKE; PMID 16189514, 19060904, 25416956]

Intercellular roles and location: ecm, ecm regulator, intracellular, secreted, secreted enzyme

Target: LOXL4
Identifier: Q96JB6
Protein name: Lysyl oxidase homolog 4